Calcitriol (JAN/USP/INN)
KEGG drug D00129
Also called: Rocaltrol (TN)

Properties:
- Formula: C27H44O3
- Exact mass: 416.3290
- Mol weight: 416.64

Efficacy:
- Osteoporosis agent, Vitamin D receptor agonist

Diseases:
- Hypoparathyroidism
- Plaque psoriasis

Targets:
- NR1I1 (VDR)

Pathways of the targets:
- Endocrine and other factor-regulated calcium reabsorption (hsa04961)
- Mineral absorption (hsa04978)

Class:
- Gastrointestinal agent
- DG01607  Vitamin D derivatives
- DG01606  Activated vitamin D3
- Musculo-skeletal system agent
- DG03232  Osteoporosis agent

Products:
- CALCITRIOL (ATLANTIC BIOLOGICALS CORP.), CALCITRIOL (Akorn), CALCITRIOL (Akorn), CALCITRIOL (Amneal Pharmaceuticals LLC), CALCITRIOL (Aphena Pharma Solutions - Tennessee), CALCITRIOL (Aphena Pharma Solutions - Tennessee), CALCITRIOL (Aphena Pharma Solutions - Tennessee), CALCITRIOL (Aphena Pharma Solutions - Tennessee), CALCITRIOL (Aphena Pharma Solutions - Tennessee), CALCITRIOL (Avet Pharmaceuticals), CALCITRIOL (BIONPHARMA), CALCITRIOL (Bryant Ranch Prepack), CALCITRIOL (Bryant Ranch Prepack), CALCITRIOL (Bryant Ranch Prepack), CALCITRIOL (Bryant Ranch Prepack), CALCITRIOL (Bryant Ranch Prepack), CALCITRIOL (Bryant Ranch Prepack), CALCITRIOL (Gland Pharma Limited), CALCITRIOL (Golden State Medical Supply), CALCITRIOL (Heritage Pharmaceuticals), CALCITRIOL (Hikma Pharmaceuticals USA), CALCITRIOL (Hikma Pharmaceuticals USA), CALCITRIOL (PD-Rx Pharmaceuticals), CALCITRIOL (Rising Pharmaceuticals), CALCITRIOL (Sun Pharmaceutical Industries), CALCITRIOL (Sun Pharmaceutical Industries), CALCITRIOL (Teva Pharmaceuticals USA), CALCITRIOL (American Health Packaging), CALCITRIOL (Cardinal Health), CALCITRIOL (Strides Pharma Science Limited)

Classification:
- Anatomical Therapeutic Chemical (ATC) classification > A ALIMENTARY TRACT AND METABOLISM > A11 VITAMINS > A11C VITAMIN A AND D, INCL. COMBINATIONS OF THE TWO > A11CC Vitamin D and analogues > A11CC04 Calcitriol
- Anatomical Therapeutic Chemical (ATC) classification > D DERMATOLOGICALS > D05 ANTIPSORIATICS > D05A ANTIPSORIATICS FOR TOPICAL USE > D05AX Other antipsoriatics for topical use > D05AX03 Calcitriol
- USP drug classification > Dermatological Agents > Dermatological Agents, Other > Psoriasis Agents > Calcitriol
- USP drug classification > Metabolic Bone Disease Agents > Vitamin D-related Agents > Calcitriol
- Therapeutic category of drugs in Japan > 3  Agents affecting metabolism > 31  Vitamins > 311  Vitamins A and D preparations > 3112  Synthetic vitamin D preparations
- Drug groups > Gastrointestinal agent > DG01607  Vitamin D derivatives > DG01606  Activated vitamin D3
- Drug groups > Musculo-skeletal system agent > DG03232  Osteoporosis agent
- Drug classes > Musculo-skeletal system agent > DG03232  Osteoporosis agent
- Target-based classification of drugs > Nuclear receptors > Thyroid hormone like receptors > Vitamin D3 like receptor > NR1I1 (VDR)
- Prodrugs [br08324.html]

Comment:
- Vitamine D3 analogue
- Same as: C01673
- Therapeutic category: 3112
- ATC code: A11CC04 D05AX03
- Product: D00129<JP/US>

Cross-references:
- CAS: 32222-06-3
- PubChem: 7847197
- PDB-CCD: VDX[PDBj]
- LigandBox: D00129
- NIKKAJI: J17.427K
